Organism: Homo sapiens
Source: CORUM
Purification: anti tag coimmunoprecipitation
Reference: PMID 14581478

Subunits (2):
- BRMS1 (BRMS1 transcriptional repressor and anoikis regulator): Breast cancer metastasis-suppressor 1
- ARID4B (AT-rich interaction domain 4B): AT-rich interactive domain-containing protein 4B

Complex: BRMS1-RBP1 complex
BRMS1 may participate in transcriptional regulation via interaction with the mSin3.HDAC complex and suggest a novel mechanism by which BRMS1 might suppress cancer metastasis.
Functions: nucleus; negative regulation of DNA-templated transcription
